Text mining of the figure suggests these Homo sapiens genes: CBL, GRB2, GFAP, AIP, BAD, ELK1, BAX

Caption: 14-3-3 signaling canonical pathway from IPA. The analysis data showed that the response proteins 14-3-3 (SFN, YWHAE, YWHAG, and YWHAQ), Tubulin (TUBA4A, TUBB3, TUBB, TUBB2B, and TUBB4B), PLC (PDIA3), and VIM were involved in this pathway. Complex are represented by a shape with a double-line.
Paper: The Cytotoxicity Mechanism of 6-Shogaol-Treated HeLa Human Cervical Cancer Cells Revealed by Label-Free Shotgun Proteomics and Bioinformatics Analysis. Qun Liu, et al. Evid Based Complement Alternat Med. 2012;2012:278652. PMC3518257, Figure 7
Pathway figure: 14-3-3 signaling canonical pathway from IPA
